# 5-Deoxy-D-ribose
KEGG compound C22288

Properties
- Formula: C5H10O4
- Exact mass: 134.0579
- Mol weight: 134.13

Reactions
- 5'-Deoxyadenosine + H2O <=> 5-Deoxy-D-ribose + Adenine (R12621, EC 3.2.2.9)
